Reaction catalysed:
- a 1-acyl-sn-glycero-3-phosphocholine + an acyl-CoA = a 1,2-diacyl-sn-glycero-3-phosphocholine + CoA
Rhea reactions: a 1-acyl-sn-glycero-3-phosphocholine + an acyl-CoA = a 1,2-diacyl-sn-glycero-3-phosphocholine + CoA (RHEA:12937)
Pathways recorded on its proteins:
- Lipid metabolism; phospholipid metabolism (30)
- Phospholipid metabolism; CDP-diacylglycerol biosynthesis; CDP-diacylglycerol from sn-glycerol 3-phosphate (1)

Swiss-Prot proteins (43 in 17 organisms):
- Arabidopsis thaliana (Mouse-ear cress): LPEAT1 (Q8L7R3), LPEAT2 (Q8S8S2), LPCAT1 (F4IDU4), LPCAT2 (Q9CAN8)
- Bos taurus (Bovine): LPCAT3 (Q3SZL3), PRDX6 (O77834)
- Caenorhabditis elegans: mboa-6 (O01925)
- Danio rerio (Zebrafish) (Brachydanio rerio): lpcat1 (Q1LWG4), lpcat2 (Q502J0)
- Drosophila melanogaster (Fruit fly): nes (Q9VVX5), oys (Q6NN55), frj (Q9VMD5), LPCAT (Q0KHU5)
- Gallus gallus (Chicken): mboat2 (Q5ZKL6), PRDX6 (Q5ZJF4)
- Homo sapiens (Human): LPCAT4 (Q643R3), MBOAT1 (Q6ZNC8), MBOAT2 (Q6ZWT7), LPCAT3 (Q6P1A2), LPCAT1 (Q8NF37), LPCAT2 (Q7L5N7), PRDX6 (P30041)
- Macaca fascicularis (Crab-eating macaque) (Cynomolgus monkey): PRDX6 (Q2PFL9)
- Mesocricetus auratus (Golden hamster): PRDX6 (P86215)
- Mus musculus (Mouse): Lpcat4 (Q6NVG1), Mboat1 (Q8BH98), Mboat2 (Q8R3I2), Lpcat3 (Q91V01), Lpcat1 (Q3TFD2), Lpcat2 (Q8BYI6), Prdx6 (O08709)
- Pongo abelii (Sumatran orangutan) (Pongo pygmaeus abelii): PRDX6 (Q5R7E0)
- Rattus norvegicus (Rat): Mboat2 (Q3T1J2), Lpcat3 (Q5FVN0), Lpcat1 (Q1HAQ0), Lpcat2 (P0C1Q3), Prdx6 (O35244)
- Saccharomyces cerevisiae (strain ATCC 204508 / S288c) (Baker's yeast): ALE1 (Q08548), SLC1 (P33333)
- Schizosaccharomyces pombe (strain 972 / ATCC 24843) (Fission yeast): ale1 (O42916)
- Sus scrofa (Pig): PRDX6 (Q9TSX9)
- Xenopus laevis (African clawed frog): lpcat4 (Q6DCK1)
- Xenopus tropicalis (Western clawed frog) (Silurana tropicalis): lpcat4 (Q28C60)

This is EC 2.3.1.23, 1-acylglycerophosphocholine O-acyltransferase.
Other names: lysolecithin acyltransferase
Class: Transferases (EC 2.-.-.-) > Acyltransferases (EC 2.3.-.-) > Transferring groups other than amino-acyl groups (EC 2.3.1.-)
Comments:
- Acts preferentially with unsaturated acyl-CoA derivatives.
- 1-Acyl-sn-glycero-3-phosphoinositol can also act as acceptor.
